p53 pathway in the target list of hsa-miR-181a-5p, based on TarBase 6.0.Notes: hsa-miR-181a-5p can regulate the p53 signaling pathway
Hsa-microRNA-181a is a regulator of a number of cancer genes and a biomarker for endometrial carcinoma in patients: a bioinformatic and clinical study and the therapeutic implication. Shuming He, et al. Drug Des Devel Ther. 2015;9:1103-1175. PMC4342183, F4

p53 pathway in the target list of hsa-miR-181a-5p, based on TarBase 6.0.Notes: hsa-miR-181a-5p can regulate the p53 signaling pathway. p53 is situated at the crossroads of a network of signaling pathways that are essential for cell growth regulation and apoptosis induced by genotoxic and nongenotoxic stresses. In normal unstressed cells, the level of p53 protein is downregulated via the binding of proteins such as MDM2, COP1, PIRH2, or JNK, which promote p53 degradation via the ubiquitin/proteasome pathway. As most of these genes are upregulated by p53, this leads to a regulation loop that will keep p53 level very low in normal cells. After exposure to genotoxic or nongenotoxic stresses, p53 protein level is increased via the inhibition of its interaction with MDM2 and the other negative regulators. A series of modulators, such as kinases and acetylases, will activate p53 transcriptional activity. Regardless of the type of stress, the final outcome of p53 activation is either cell cycle arrest and DNA repair or apoptosis. Dysfunctional p53 due to mutations will lead to tumorigenesis. p53 mutations can be found in 50% of human cancers including EC, but their penetrance is highly heterogeneous. Mutations in various pathways upstream of p53 (eg, ATM, p19ARF, or Hcdk2 gene) can be observed in various types of cancer, including EC. Targets of hsa-miR-181a-5p are marked with a red star.Abbreviation: EC, endometrial cancer.

Automatic matches of the figure's words to Homo sapiens gene names (unchecked): C6, ATM, ATR, FAS, CASP8, BID, E2F1, MYC, BAX, CASP3, CASP9, PIGS, PAF1, PERP, MDM2, TSC2, PTEN, SIAH1, COP1
